1-O-beta-D-Glucopyranosyl anthranilate (cpd23603) in ModelSEED biochemistry

formula C13H17NO7, charge 0, mass 299.0; SMILES Nc1ccccc1C(=O)O[C@@H]1O[C@H](CO)[C@@H](O)[C@H](O)[C@H]1O; InChIKey GTQKOJVFDJDUGN-HMUNZLOLSA-N

Synonyms: 2-aminobenzoic acid-beta-glucoside; D-Glucose 1-anthranilate; anthranilate-beta-glucoside; anthranilic acid, beta-D-glucosyl ester; anthranilic acid-beta-glucoside; anthraniloyl-O-glucopyranose; anthraniloyl-O-glucose

MetaCyc CPD-12835

Formed in:
- Anthranilate + UDP-GLUCOSE <=> UDP + 1-O-beta-D-Glucopyranosyl anthranilate (rxn22192, EC 2.4.1.-)
- UDP-glucose + Anthranilate <=> UDP + 1-O-beta-D-Glucopyranosyl anthranilate (rxn37097, EC 2.4.1.-)
Consumed in:
- 1-O-beta-D-Glucopyranosyl anthranilate + des-acyl avenacin A <=> D-Glucose + des-methyl avenacin A-1 (rxn43854)